Organism: Mus musculus

Components:
1. Brpf1 (UniProt A0A0N4SUT9)
2. Meaf6 (Chromatin modification-related protein MEAF6, UniProt Q2VPQ9)
3. Kat6b (Histone acetyltransferase KAT6B, UniProt Q8BRB7)
4. Ing5 (Inhibitor of growth protein 5, UniProt Q9D8Y8)

EC: 2.3.1.48
Evidence: biological system reconstruction evidence based on inference from background scientific knowledge used in manual assertion (ECO:0005547)

Complex: MORF1 histone acetyltransferase complex
Complex Portal accession: CPX-803
Also called: Brpf1:Ing5:Moz2:Meaf6 complex; Br140:Ing5:Kat6b:Meaf6 complex; Brpf1:Ing5:Kat6b:CENP-28 complex; Brpf1:Ing5:Kat6b:Eaf6 complex; Brpf1:Ing5:Morf:Meaf6 complex; Brpf1:Ing5:Myst4:Meaf6 complex; Brpf1:Ing5:Kiaa0383:Meaf6 complex; MORF HAT complex

Regulates chromatin modification and structure via histone acetylation. The MORF1 complex is a histone H4-specific acetyltransferase which acetylates free histones H3, H4, H2A and H2B and has been shown to control expression of HOX genes. The complex is a strong co-activator of the RUNX transcription factors, the master regulators of hematopoiesis and is required for the development and maintenance of hematopoietic stem cells.

Properties: The Brpf1 subunit acts as a scaffold protein for this complex. The Ing5 subunit has a PHD-type zinc finger that mediates binding to histone H3 methylated at lysine 4 (H3K4me3), which appears to stimulate the activity of this complex. Histone acetylation by Kat6b increases the affinity of the MORF HAT complex for chromatin through binding of the Brpf1 bromodomain and Kat6b PHD12 to the acetyllysine modifications, thus creating a positive feedback loop, increasing acetylation of chromatin and up-regulating gene expression.

Gene Ontology: regulation of developmental process (GO:0050793); MOZ/MORF histone acetyltransferase complex (GO:0070776); histone acetyltransferase activity (GO:0004402); regulation of transcription, DNA-templated (GO:0006355); nucleus (GO:0005634); regulation of hemopoiesis (GO:1903706)